Relations of Homo sapiens MFSD6 in Comparative Toxicogenomics Database, through Pathway Commons
Gene-to-gene relations here were derived automatically, often by joining two papers through a shared chemical. They need not mean that one gene acts on the other.

MFSD6 has its expression controlled by NOG [PMID 27188386]; TGFB1 [PMID 30165855].
MFSD6 is affected by (-)-demecolcine [PMID 23649840]; 17beta-estradiol [PMID 30165855]; 2,3,7,8-tetrachlorodibenzodioxine [PMID 20106945, 21632981]; 2-palmitoylglycerol [PMID 37199045]; Arsenic [PMID 32525701]; Lactic Acid [PMID 30851411]; N(alpha)-methyl-L-tryptophan [PMID 31054353]; Vincristine [PMID 23649840]; Zinc deficiency [PMID 22171008]; aflatoxin B1 [PMID 20106945]; all-trans-retinoic acid [PMID 33167477]; aristolochic acid A [PMID 33212167]; benzo[a]pyrene [PMID 27901495]; caffeine [PMID 35688186]; calcitriol [PMID 21592394, 26485663]; cyclosporin A [PMID 20106945, 21632981, 25562108, 27989131]; dorsomorphin [PMID 27188386]; doxorubicin [PMID 25529476]; folic acid [PMID 21867686, 25629700]; fulvestrant [PMID 31601247]; phenylmercury acetate [PMID 26272509, 27188386]; rotenone [PMID 29955902]; sunitinib [PMID 31533062]; tert-butyl hydroperoxide [PMID 15336504]; testosterone [PMID 21592394].
MFSD6 is affected by trichostatin A [PMID 24935251, 26272509, 27188386]; urethane [PMID 28818685]; valproic acid [PMID 23179753, 24383497, 24935251, 25979313, 26272509, 27188386 and 2 more].